Organism: Coprinopsis cinerea (strain Okayama-7 / 130 / ATCC MYA-4618 / FGSC 9003) (Inky cap fungus) (Hormographiella aspergillata)

Member: Elongation factor G, mitochondrial, gene MEF1, UniProt A8P1W0
  Location: Mitochondrion
  Function: Mitochondrial GTPase that catalyzes the GTP-dependent ribosomal translocation step during translation elongation. During this step, the ribosome changes from the pre-translocational (PRE) to the post-translocational (POST) state as the newly formed A-site-bound peptidyl-tRNA and P-site-bound deacylated tRNA move to the P and E sites, respectively. Catalyzes the coordinated movement of the two tRNA molecules, the mRNA and conformational changes in the ribosome.
  Evidence for the pathway: by sequence model
Member: Elongation factor Ts, mitochondrial, gene TSF1, UniProt A8N2Z9
  Location: Mitochondrion matrix
  Function: Associates with the EF-Tu.GDP complex and induces the exchange of GDP to GTP. It remains bound to the aminoacyl-tRNA.EF-Tu.GTP complex up to the GTP hydrolysis stage on the ribosome. Participates in mitochondrial translation.
  Evidence for the pathway: by similarity

Pathway: polypeptide chain elongation (protein biosynthesis) in Coprinopsis cinerea (strain Okayama-7 / 130 / ATCC MYA-4618 / FGSC 9003) (Inky cap fungus) (Hormographiella aspergillata).
